UVRAG-DT (Homo sapiens): relations recorded in Comparative Toxicogenomics Database

UVRAG-DT is affected by S-(1,2-dichlorovinyl)-L-cysteine [PMID 35811015]; lipopolysaccharide [PMID 35811015].